Pathway figure: Schematic representation of a novel p53-mTORC1-TFEB/TFE3 pathway activated by DNA damage stress
Paper: The transcription factors TFE3 and TFEB amplify p53 dependent transcriptional programs in response to DNA damage. Owen A Brady, et al. eLife. 2018;7:e40856. PMC6292694, F10
Automatic matches of the figure's words to Homo sapiens gene names (unchecked): TP53, RPTOR, MTOR, TFEB, TFE3

Caption: Following DNA damage stress, p53 rapidly promotes the transcription of numerous downstream targets involved in DNA repair, cell cycle arrest and apoptosis. Some p53 targets, such as the members of the sestrin family, cause a reduction in mTORC1 activity, thus leading to TFEB and TFE3 activation. This p53-dependent activation of TFEB and TFE3 results in enhanced p53 signaling.
